Regulated entity: TBX2
Type: protein
Organism: Homo sapiens
Identifier: Q13207
Protein name: T-box transcription factor TBX2

Curated causal relations that act on it:
- PAX3 (Paired box protein Pax-3) increases the expression of TBX2 by transcriptional regulation.
  Evidence (PMID 25211658; Homo sapiens, rhabdomyosarcoma cell line): We have recently found that a T-box gene family member, TBX2, is highly overexpressed in both ERMS and ARMS cells (Zhu et al, 2014). The regulation of TBX2 is uncharacterised in RMS cells, but is likely to link TBX2 expression to the known deregulation of signalling pathways in RMS. In melanoma cells, TBX2 is regulated by PAX3